Maneb (part 2 of 5)
Mus musculus, Comparative Toxicogenomics Database, MeSH D008344

- [Paraquat co-treated with Maneb] results in decreased expression of CROT mRNA (PMID 18386188)
- [Paraquat co-treated with Maneb] results in increased expression of CSF1R mRNA (PMID 32169474)
- Poloxamer inhibits the reaction [[Paraquat co-treated with Maneb] results in increased expression of CSF1R mRNA] (PMID 32169474)
- [Paraquat co-treated with Maneb] results in increased expression of CSF2RA mRNA (PMID 32169474)
- Poloxamer inhibits the reaction [[Paraquat co-treated with Maneb] results in increased expression of CSF2RA mRNA] (PMID 32169474)
- [Maneb co-treated with Paraquat] results in increased expression of CTSL mRNA (PMID 23963992)
- Silymarin inhibits the reaction [[Maneb co-treated with Paraquat] results in increased expression of CTSL mRNA] (PMID 23963992)
- [Maneb co-treated with Paraquat] results in decreased expression of CTTNBP2 mRNA (PMID 36117858)
- [Maneb co-treated with Paraquat] results in decreased expression of CUL5 mRNA (PMID 36117858)
- Glyburide inhibits the reaction [[Maneb co-treated with Paraquat] results in increased expression of CYBB protein] (PMID 34052309)
- Glyburide inhibits the reaction [[Paraquat co-treated with Maneb] results in increased expression of CYBB protein] (PMID 32375810)
- [Maneb co-treated with Paraquat] results in increased expression of CYBB protein (PMID 34052309)
- [Paraquat co-treated with Maneb] results in increased expression of CYBB protein (PMID 29568078, 32375810)
- Taurine inhibits the reaction [[Paraquat co-treated with Maneb] results in increased expression of CYBB protein] (PMID 29568078)
- [Paraquat co-treated with Maneb] results in decreased expression of CYC1 mRNA (PMID 18386188)
- Ketoconazole inhibits the reaction [Maneb results in decreased expression of CYP2D22 protein] (PMID 22334051)
- [Maneb co-treated with Paraquat] results in increased expression of CYP2E1 mRNA (PMID 16510128)
- Melatonin inhibits the reaction [[Paraquat co-treated with Maneb] results in increased activity of CYP2E1 protein] (PMID 20964710)
- Melatonin inhibits the reaction [[Paraquat co-treated with Maneb] results in increased expression of CYP2E1 mRNA] (PMID 20964710)
- [Paraquat co-treated with Maneb] results in increased activity of CYP2E1 protein (PMID 20964710)
- [Paraquat co-treated with Maneb] results in increased expression of CYP2E1 mRNA (PMID 20964710)
- Silymarin inhibits the reaction [[Paraquat co-treated with Maneb] results in increased activity of CYP2E1 protein] (PMID 20964710)
- Silymarin inhibits the reaction [[Paraquat co-treated with Maneb] results in increased expression of CYP2E1 mRNA] (PMID 20964710)
- [Maneb co-treated with Paraquat] results in decreased expression of DAB1 mRNA (PMID 36117858)
- [Maneb co-treated with Paraquat] results in decreased expression of DACT3 mRNA (PMID 36117858)
- [Maneb co-treated with Paraquat] results in increased expression of DAP3 mRNA (PMID 23963992)
- Melatonin inhibits the reaction [[Maneb co-treated with Paraquat] results in increased expression of DAP3 mRNA] (PMID 23963992)
- [Paraquat co-treated with Maneb] results in decreased expression of DBI mRNA (PMID 18386188)
- [Maneb co-treated with Paraquat] results in increased expression of DBN1 mRNA (PMID 36117858)
- [Maneb co-treated with Paraquat] results in decreased expression of DCAF12L1 mRNA (PMID 36117858)
- [Maneb co-treated with Paraquat] results in decreased expression of DCAF5 mRNA (PMID 36117858)
- [Maneb co-treated with Paraquat] results in decreased expression of DCAF6 mRNA (PMID 36117858)
- [Maneb co-treated with Paraquat] results in decreased expression of DCLRE1B mRNA (PMID 36117858)
- [Maneb co-treated with Paraquat] results in decreased expression of DDAH1 mRNA (PMID 36117858)
- [Maneb co-treated with Paraquat] results in decreased expression of DDX20 mRNA (PMID 36117858)
- [Maneb co-treated with Paraquat] results in decreased expression of DDX25 mRNA (PMID 36117858)
- [Paraquat co-treated with Maneb] results in increased expression of DDX5 mRNA (PMID 18386188)
- [Maneb co-treated with Paraquat] results in decreased expression of DENND6B mRNA (PMID 36117858)
- [Maneb co-treated with Paraquat] results in decreased expression of DEPDC5 mRNA (PMID 36117858)
- [Maneb co-treated with Paraquat] results in decreased expression of DESI1 mRNA (PMID 36117858)
- [Maneb co-treated with Paraquat] results in decreased expression of DGKE mRNA (PMID 36117858)
- [Maneb co-treated with Paraquat] results in decreased expression of DGKG mRNA (PMID 36117858)
- [Paraquat co-treated with Maneb] affects the expression of DGKI mRNA (PMID 22563483)
- [Maneb co-treated with Paraquat] results in decreased expression of DGKQ mRNA (PMID 36117858)
- [Maneb co-treated with Paraquat] results in decreased expression of DHX34 mRNA (PMID 36117858)
- [Paraquat co-treated with Maneb] affects the expression of DIP2B mRNA (PMID 22563483)
- [Maneb co-treated with Paraquat] results in decreased expression of DISC1 mRNA (PMID 36117858)
- [Maneb co-treated with Paraquat] results in increased expression of DLG3 mRNA (PMID 36117858)
- [SNCA protein co-treated with Maneb co-treated with Paraquat] results in decreased expression of DLL1 mRNA (PMID 23017109)
- [Maneb co-treated with Paraquat] results in increased expression of DLST protein (PMID 23562983)
- Minocycline inhibits the reaction [[Maneb co-treated with Paraquat] results in increased expression of DLST protein] (PMID 23562983)
- tetrakis(N-methyl-4-pyridiniumyl)porphine manganese(III) complex inhibits the reaction [[Maneb co-treated with Paraquat] results in increased expression of DLST protein] (PMID 23562983)
- [Paraquat co-treated with Maneb] affects the expression of DMRTA2 mRNA (PMID 22563483)
- [Paraquat co-treated with Maneb] results in increased expression of DNAJB6 mRNA (PMID 18386188)
- [Maneb co-treated with Paraquat] results in decreased expression of DNM2 mRNA (PMID 23963992)
- Melatonin inhibits the reaction [[Maneb co-treated with Paraquat] results in decreased expression of DNM2 mRNA] (PMID 23963992)
- [Maneb co-treated with Paraquat] results in decreased expression of DOCK10 mRNA (PMID 36117858)
- [Maneb co-treated with Paraquat] results in decreased expression of DOK7 mRNA (PMID 36117858)
- [Maneb co-treated with Paraquat] results in decreased expression of DPH6 mRNA (PMID 36117858)
- [Maneb co-treated with Paraquat] results in decreased expression of DPY19L3 mRNA (PMID 36117858)
- [Maneb co-treated with Paraquat] results in increased expression of DPYD mRNA (PMID 36117858)
- [SNCA protein co-treated with Maneb co-treated with Paraquat] results in decreased expression of DRD2 mRNA (PMID 23017109)
- [Paraquat co-treated with Maneb] results in increased expression of DRD4 protein (PMID 22563483)
- [SNCA protein co-treated with Maneb co-treated with Paraquat] results in decreased expression of DRD5 mRNA (PMID 23017109)
- [Maneb co-treated with Paraquat] results in decreased expression of DRP2 mRNA (PMID 36117858)
- [Maneb co-treated with Paraquat] results in increased expression of DUSP1 mRNA (PMID 36117858)
- [Maneb co-treated with Paraquat] results in decreased expression of DUT mRNA (PMID 36117858)
- [Maneb co-treated with Paraquat] results in increased expression of DUT mRNA (PMID 36117858)
- [Maneb co-treated with Paraquat] results in decreased expression of DYNC1I1 mRNA (PMID 36117858)
- [Maneb co-treated with Paraquat] results in increased expression of DYNC2LI1 mRNA (PMID 36117858)
- [Maneb co-treated with Paraquat] results in decreased expression of DYRK2 mRNA (PMID 36117858)
- [Maneb co-treated with Paraquat] results in increased expression of E2F1 mRNA (PMID 23963992)
- Melatonin inhibits the reaction [[Maneb co-treated with Paraquat] results in increased expression of E2F1 mRNA] (PMID 23963992)
- [Maneb co-treated with Paraquat] results in decreased expression of ECM2 mRNA (PMID 36117858)
- [Paraquat co-treated with Maneb] results in increased expression of EEF1A1 mRNA (PMID 18386188)
- [Maneb co-treated with Paraquat] results in decreased expression of EEF1G mRNA (PMID 23963992)
- Melatonin inhibits the reaction [[Maneb co-treated with Paraquat] results in decreased expression of EEF1G mRNA] (PMID 23963992)
- Silymarin inhibits the reaction [[Maneb co-treated with Paraquat] results in decreased expression of EEF1G mRNA] (PMID 23963992)
- [Maneb co-treated with Paraquat] results in decreased expression of EFNA3 mRNA (PMID 36117858)
- [LRRK2 protein mutant form co-treated with Maneb co-treated with Paraquat] results in decreased expression of EFNB1 mRNA (PMID 23017109)
- [Maneb co-treated with Paraquat] results in decreased expression of EFNB3 mRNA (PMID 36117858)
- [Maneb co-treated with Paraquat] results in increased expression of EFR3B mRNA (PMID 36117858)
- [Maneb co-treated with Paraquat] results in decreased expression of EGFL8 mRNA (PMID 36117858)
- [Maneb co-treated with Paraquat] results in decreased expression of EGR1 mRNA (PMID 36117858)
- [Paraquat co-treated with Maneb] affects the expression of EGR4 mRNA (PMID 22563483)
- [Maneb co-treated with Paraquat] results in decreased expression of EID2 mRNA (PMID 36117858)
- [Maneb co-treated with Paraquat] results in decreased expression of EIF2AK4 mRNA (PMID 36117858)
- [Maneb co-treated with Paraquat] results in decreased expression of EIF4G2 mRNA (PMID 23963992)
- Melatonin inhibits the reaction [[Maneb co-treated with Paraquat] results in decreased expression of EIF4G2 mRNA] (PMID 23963992)
- [Maneb co-treated with Paraquat] results in increased expression of ELAVL4 mRNA (PMID 36117858)
- [Maneb co-treated with Paraquat] results in decreased expression of ELFN2 mRNA (PMID 36117858)
- [Maneb co-treated with Paraquat] results in decreased expression of ELK1 mRNA (PMID 23963992)
- Melatonin inhibits the reaction [[Maneb co-treated with Paraquat] results in decreased expression of ELK1 mRNA] (PMID 23963992)
- [Maneb co-treated with Paraquat] results in increased expression of ELOF1 mRNA (PMID 36117858)
- [Maneb co-treated with Paraquat] results in decreased expression of ELOVL6 mRNA (PMID 36117858)
- [Maneb co-treated with Paraquat] results in decreased expression of EMB mRNA (PMID 36117858)
- [Maneb co-treated with Paraquat] results in decreased expression of EMX2OS mRNA (PMID 36117858)
- [Maneb co-treated with Paraquat] results in decreased expression of ENDOU mRNA (PMID 36117858)
- [Maneb co-treated with Paraquat] results in increased expression of ENO1 protein (PMID 23562983)
- Minocycline inhibits the reaction [[Maneb co-treated with Paraquat] results in increased expression of ENO1 protein] (PMID 23562983)
- [Paraquat co-treated with Maneb] results in decreased expression of ENO1 mRNA (PMID 17532186, 18386188)
- [Paraquat co-treated with Maneb] results in decreased expression of ENO1 protein (PMID 17532186)
- [Maneb co-treated with Paraquat] results in increased expression of ENO2 protein (PMID 23562983)
- [Maneb co-treated with Paraquat] results in decreased expression of ENPP1 mRNA (PMID 36117858)
- [Maneb co-treated with Paraquat] results in decreased expression of EPB41 mRNA (PMID 36117858)
- [Maneb co-treated with Paraquat] results in decreased expression of EPB41L4B mRNA (PMID 36117858)
- [Maneb co-treated with Paraquat] results in decreased expression of EPHB6 mRNA (PMID 36117858)
- [Maneb co-treated with Paraquat] results in decreased expression of EPM2A mRNA (PMID 36117858)
- [Maneb co-treated with Paraquat] results in increased expression of EPM2A mRNA (PMID 36117858)
- [Maneb co-treated with Paraquat] results in decreased expression of EPM2AIP1 mRNA (PMID 36117858)
- [Maneb co-treated with Paraquat] results in decreased expression of ERCC2 mRNA (PMID 36117858)
- [Maneb co-treated with Paraquat] results in decreased expression of ERCC6L2 mRNA (PMID 36117858)
- [Maneb co-treated with Paraquat] results in increased expression of ERRFI1 mRNA (PMID 36117858)
- [Paraquat co-treated with Maneb] affects the expression of ETL4 mRNA (PMID 22563483)
- [Maneb co-treated with Paraquat] results in decreased expression of EXOSC2 mRNA (PMID 36117858)
- [Maneb co-treated with Paraquat] results in increased expression of EXOSC2 mRNA (PMID 36117858)
- [Maneb co-treated with Paraquat] results in decreased expression of EXT1 mRNA (PMID 36117858)
- [Maneb co-treated with Paraquat] results in decreased expression of EYA1 mRNA (PMID 36117858)
- [Maneb co-treated with Paraquat] results in decreased expression of F8A mRNA (PMID 36117858)
- [Maneb co-treated with Paraquat] results in decreased expression of FAAH mRNA (PMID 36117858)
- [Maneb co-treated with Paraquat] results in decreased expression of FABP3 mRNA (PMID 36117858)
- [Maneb co-treated with Paraquat] results in increased expression of FAM118B mRNA (PMID 36117858)
- [Maneb co-treated with Paraquat] results in decreased expression of FAM171A2 mRNA (PMID 36117858)
- [Maneb co-treated with Paraquat] results in decreased expression of FAM214A mRNA (PMID 36117858)
- [Maneb co-treated with Paraquat] results in decreased expression of FAM241B mRNA (PMID 36117858)
- [Maneb co-treated with Paraquat] results in decreased expression of FAM72A mRNA (PMID 36117858)
- [Maneb co-treated with Paraquat] results in increased expression of FAS mRNA (PMID 23963992)
- Melatonin inhibits the reaction [[Maneb co-treated with Paraquat] results in increased expression of FAS mRNA] (PMID 23963992)
- Silymarin inhibits the reaction [[Maneb co-treated with Paraquat] results in increased expression of FAS mRNA] (PMID 23963992)
- [Maneb co-treated with Paraquat] results in decreased expression of FAT4 mRNA (PMID 36117858)
- [Maneb co-treated with Paraquat] results in decreased expression of FBXO27 mRNA (PMID 36117858)
- [Maneb co-treated with Paraquat] results in decreased expression of FBXO41 mRNA (PMID 36117858)
- [Maneb co-treated with Paraquat] results in decreased expression of FDFT1 mRNA (PMID 36117858)
- [LRRK2 protein mutant form co-treated with Maneb co-treated with Paraquat] results in decreased expression of FEZ1 mRNA (PMID 23017109)
- [Maneb co-treated with Paraquat] results in increased expression of FGFR3 mRNA (PMID 23963992)
- Silymarin inhibits the reaction [[Maneb co-treated with Paraquat] results in increased expression of FGFR3 mRNA] (PMID 23963992)
- [Maneb co-treated with Paraquat] results in decreased expression of FHIP2B mRNA (PMID 36117858)
- [Maneb co-treated with Paraquat] results in decreased expression of FHL2 mRNA (PMID 36117858)
- [Paraquat co-treated with Maneb] results in decreased expression of FKBP4 mRNA (PMID 18386188)
- [Paraquat co-treated with Maneb] results in decreased expression of FKBP5 mRNA (PMID 18386188)
- [Maneb co-treated with Paraquat] results in increased expression of FLRT1 mRNA (PMID 36117858)
- [Maneb co-treated with Paraquat] results in decreased expression of FLRT2 mRNA (PMID 36117858)
- [Maneb co-treated with Paraquat] results in decreased expression of FLYWCH2 mRNA (PMID 36117858)
- [Maneb co-treated with Paraquat] results in increased expression of FNDC5 mRNA (PMID 36117858)
- [Maneb co-treated with Paraquat] results in decreased expression of FOS mRNA (PMID 36117858)
- [Maneb co-treated with Paraquat] results in increased expression of FOS mRNA (PMID 23963992)
- Silymarin inhibits the reaction [[Maneb co-treated with Paraquat] results in increased expression of FOS mRNA] (PMID 23963992)
- [Maneb co-treated with Paraquat] results in decreased expression of FOXK1 mRNA (PMID 36117858)
- [Maneb co-treated with Paraquat] results in decreased expression of FOXRED2 mRNA (PMID 36117858)
- [Maneb co-treated with Paraquat] results in increased expression of FRAT1 mRNA (PMID 36117858)
- [Maneb co-treated with Paraquat] results in decreased expression of FRRS1L mRNA (PMID 36117858)
- [Maneb co-treated with Paraquat] results in increased expression of FTX mRNA (PMID 36117858)
- [Paraquat co-treated with Maneb] results in decreased expression of FXYD6 mRNA (PMID 18386188)
- [Maneb co-treated with Paraquat] results in decreased expression of G6PDX mRNA (PMID 36117858)
- [Maneb co-treated with Paraquat] results in decreased expression of GABRA2 mRNA (PMID 36117858)
- [Paraquat co-treated with Maneb] affects the expression of GABRA6 mRNA (PMID 22563483)
- [Maneb co-treated with Paraquat] results in decreased expression of GABRG1 mRNA (PMID 36117858)
- [Maneb co-treated with Paraquat] results in decreased expression of GAK mRNA (PMID 36117858)
- [Maneb co-treated with Paraquat] results in increased expression of GALNT4 mRNA (PMID 36117858)
- [Maneb co-treated with Paraquat] results in increased expression of GAN mRNA (PMID 36117858)
- [Paraquat co-treated with Maneb] results in decreased expression of GAS5 mRNA (PMID 18386188)
- [Maneb co-treated with Paraquat] results in increased expression of GAS6 mRNA (PMID 36117858)
- [Maneb co-treated with Paraquat] results in decreased expression of GATSL2 mRNA (PMID 36117858)
- [Maneb co-treated with Paraquat] results in decreased expression of GDA mRNA (PMID 36117858)
- [Maneb co-treated with Paraquat] results in decreased expression of GDAP1L1 mRNA (PMID 36117858)
- [Maneb co-treated with Paraquat] results in decreased expression of GDF11 mRNA (PMID 36117858)
- acetovanillone inhibits the reaction [[Paraquat co-treated with Maneb] results in increased expression of GFAP protein] (PMID 30797899)
- [Paraquat co-treated with Maneb] results in increased expression of GFAP protein (PMID 30797899)
- [Maneb co-treated with Paraquat] results in increased expression of GFRA2 mRNA (PMID 36117858)
- [Maneb co-treated with Paraquat] results in decreased expression of GFRA4 mRNA (PMID 36117858)
- [Paraquat co-treated with Maneb] affects the expression of GH mRNA (PMID 22563483)
- [Maneb co-treated with Paraquat] results in increased expression of GKN3 mRNA (PMID 36117858)
- [Maneb co-treated with Paraquat] results in decreased expression of GLCE mRNA (PMID 36117858)
- [Paraquat co-treated with Maneb] results in decreased expression of GM2A mRNA (PMID 18386188)
- [Paraquat co-treated with Maneb] results in decreased expression of GMFB mRNA (PMID 17532186)
- [Paraquat co-treated with Maneb] results in decreased expression of GMFB protein (PMID 17532186)
- [Maneb co-treated with Paraquat] results in decreased expression of GNAI1 mRNA (PMID 36117858)
- [Maneb co-treated with Paraquat] results in decreased expression of GNAL mRNA (PMID 36117858)
- [Maneb co-treated with Paraquat] results in increased expression of GNB5 mRNA (PMID 36117858)
- [Maneb co-treated with Paraquat] results in decreased expression of GNG13 mRNA (PMID 36117858)
- [Maneb co-treated with Paraquat] results in decreased expression of GNG3 mRNA (PMID 36117858)
- [Paraquat co-treated with Maneb] results in decreased expression of GNG5 mRNA (PMID 18386188)
- [Paraquat co-treated with Maneb] affects the expression of GNGT2 mRNA (PMID 22563483)
- [Maneb co-treated with Paraquat] results in decreased expression of GOPC mRNA (PMID 36117858)
- [Maneb co-treated with Paraquat] results in increased expression of GPCPD1 mRNA (PMID 36117858)
- [Maneb co-treated with Paraquat] results in decreased expression of GPR22 mRNA (PMID 36117858)
- [Paraquat co-treated with Maneb] affects the expression of GPR27 mRNA (PMID 22563483)
- [Maneb co-treated with Paraquat] results in decreased expression of GPRASP1 mRNA (PMID 36117858)
- [Maneb co-treated with Paraquat] results in decreased expression of GPRASP2 mRNA (PMID 36117858)
- acetovanillone inhibits the reaction [[Paraquat co-treated with Maneb] results in decreased expression of GPX4 protein] (PMID 30797899)
- NFE2L2 gene mutant form inhibits the reaction [Maneb results in increased expression of GPX4 mRNA] (PMID 23764462)
- [Paraquat co-treated with Maneb] results in decreased expression of GPX4 protein (PMID 30797899)
- [Maneb co-treated with Paraquat] results in decreased expression of GRB2 mRNA (PMID 23963992)
- Melatonin inhibits the reaction [[Maneb co-treated with Paraquat] results in decreased expression of GRB2 mRNA] (PMID 23963992)
- Silymarin inhibits the reaction [[Maneb co-treated with Paraquat] results in decreased expression of GRB2 mRNA] (PMID 23963992)
- [Maneb co-treated with Paraquat] results in decreased expression of GRID1 mRNA (PMID 36117858)
- [Maneb co-treated with Paraquat] results in decreased expression of GRIK2 mRNA (PMID 36117858)
- [Maneb co-treated with Paraquat] results in decreased expression of GRK6 mRNA (PMID 36117858)
- [Maneb co-treated with Paraquat] results in decreased expression of GSDME mRNA (PMID 36117858)
- [alachlor co-treated with Captan co-treated with Diazinon co-treated with Endosulfan co-treated with mancozeb co-treated with Maneb] affects the phosphorylation of GSK3B protein (PMID 19883720)
- [Maneb co-treated with Paraquat] results in decreased expression of GSPT2 mRNA (PMID 36117858)
- [NFE2L2 gene mutant form results in increased susceptibility to Maneb] which results in decreased expression of GSR protein (PMID 23764462)
- [Maneb co-treated with Paraquat] results in increased expression of GSTA4 mRNA (PMID 16510128)
- Melatonin inhibits the reaction [[Paraquat co-treated with Maneb] results in increased expression of GSTA4 mRNA] (PMID 20964710)
- [Paraquat co-treated with Maneb] results in increased expression of GSTA4 mRNA (PMID 20964710)
- Silymarin inhibits the reaction [[Paraquat co-treated with Maneb] results in increased expression of GSTA4 mRNA] (PMID 20964710)
- [Maneb co-treated with Paraquat] results in decreased expression of GSTP1 mRNA (PMID 23963992, 36117858)
- Melatonin inhibits the reaction [[Maneb co-treated with Paraquat] results in decreased expression of GSTP1 mRNA] (PMID 23963992)
- Silymarin inhibits the reaction [[Maneb co-treated with Paraquat] results in decreased expression of GSTP1 mRNA] (PMID 23963992)
- [Maneb co-treated with Paraquat] results in decreased expression of GUCY1A2 mRNA (PMID 36117858)
- [Paraquat co-treated with Maneb] results in decreased expression of GUK1 mRNA (PMID 18386188)
- [Paraquat co-treated with Maneb] affects the expression of H2AC20 mRNA (PMID 22563483)
- [Paraquat co-treated with Maneb] affects the expression of H2AC6 mRNA (PMID 22563483)
- [Paraquat co-treated with Maneb] affects the expression of H2BC9 mRNA (PMID 22563483)
- [Maneb co-treated with Paraquat] results in decreased expression of HABP4 mRNA (PMID 36117858)
- [Maneb co-treated with Paraquat] results in decreased expression of HAPLN1 mRNA (PMID 36117858)
- [Maneb co-treated with Paraquat] results in decreased expression of HBA-A1 mRNA (PMID 36117858)
- [Paraquat co-treated with Maneb] results in decreased expression of HBA-A1 mRNA (PMID 18386188)
- [Maneb co-treated with Paraquat] results in decreased expression of HBA-A2 mRNA (PMID 36117858)
- [Maneb co-treated with Paraquat] results in decreased expression of HBB-BT mRNA (PMID 36117858)
- [Maneb co-treated with Paraquat] results in decreased expression of HDAC6 mRNA (PMID 36117858)
- [Maneb co-treated with Paraquat] results in decreased expression of HELQ mRNA (PMID 36117858)
- [Maneb co-treated with Paraquat] results in decreased expression of HERC3 mRNA (PMID 36117858)
- [Paraquat co-treated with Maneb] affects the expression of HES3 mRNA (PMID 22563483)
- [LRRK2 protein mutant form co-treated with Maneb co-treated with Paraquat] results in decreased expression of HEY2 mRNA (PMID 23017109)
- [Maneb co-treated with Paraquat] results in decreased expression of HEY2 mRNA (PMID 36117858)
- [SNCA protein co-treated with Maneb co-treated with Paraquat] results in decreased expression of HEYL mRNA (PMID 23017109)
- [Maneb co-treated with Paraquat] results in decreased expression of HIST1H4D mRNA (PMID 36117858)
- [Maneb co-treated with Paraquat] results in decreased expression of HIVEP2 mRNA (PMID 36117858)
- [Paraquat co-treated with Maneb] results in decreased expression of HK1 mRNA (PMID 18386188)
- [Maneb co-treated with Paraquat] results in increased expression of HLF mRNA (PMID 36117858)
- [Paraquat co-treated with Maneb] results in decreased expression of HMGA2 mRNA (PMID 18386188)
- [Paraquat co-treated with Maneb] affects the expression of HMGN5 mRNA (PMID 22563483)
- [Maneb co-treated with Paraquat] results in decreased expression of HMGXB3 mRNA (PMID 36117858)
- [Maneb co-treated with Paraquat] results in increased expression of HMGXB3 mRNA (PMID 36117858)
- [NFE2L2 gene mutant form results in increased susceptibility to Maneb] which results in decreased expression of HMOX1 protein (PMID 23764462)
- [Maneb co-treated with Paraquat] results in decreased expression of HNMT mRNA (PMID 36117858)
- [Paraquat co-treated with Maneb] results in decreased expression of HNRNPK mRNA (PMID 18386188)
- [Maneb co-treated with Paraquat] results in decreased expression of HOMER1 mRNA (PMID 36117858)
- [Maneb co-treated with Paraquat] results in increased expression of HOMER2 mRNA (PMID 36117858)
- [Maneb co-treated with Paraquat] results in decreased expression of HOOK1 mRNA (PMID 36117858)
- [Maneb co-treated with Paraquat] results in decreased expression of HPCAL1 mRNA (PMID 36117858)
- [Maneb co-treated with Paraquat] results in increased expression of HPCAL4 mRNA (PMID 36117858)
- [Maneb co-treated with Paraquat] results in decreased expression of HRK mRNA (PMID 36117858)
- [Maneb co-treated with Paraquat] results in decreased expression of HSF1 mRNA (PMID 23963992)
- Melatonin inhibits the reaction [[Maneb co-treated with Paraquat] results in decreased expression of HSF1 mRNA] (PMID 23963992)
- Silymarin inhibits the reaction [[Maneb co-treated with Paraquat] results in decreased expression of HSF1 mRNA] (PMID 23963992)
- [Maneb co-treated with Paraquat] results in decreased expression of HSP90AA1 mRNA (PMID 23963992)
- Melatonin inhibits the reaction [[Maneb co-treated with Paraquat] results in decreased expression of HSP90AA1 mRNA] (PMID 23963992)
- [Paraquat co-treated with Maneb] results in increased expression of HSP90AA1 mRNA (PMID 18386188)
- [Maneb co-treated with Paraquat] results in decreased expression of HSPA1B mRNA (PMID 23963992)
- Silymarin inhibits the reaction [[Maneb co-treated with Paraquat] results in decreased expression of HSPA1B mRNA] (PMID 23963992)
- [Paraquat co-treated with Maneb] results in increased expression of HSPA5 mRNA (PMID 18386188)
- [Paraquat co-treated with Maneb] results in increased expression of HSPA8 mRNA (PMID 18386188)
- [Maneb co-treated with Paraquat] results in decreased expression of HTR2C mRNA (PMID 36117858)
- [Maneb co-treated with Paraquat] results in decreased expression of HUS1 mRNA (PMID 36117858)
- [Paraquat co-treated with Maneb] results in increased expression of ICAM1 mRNA (PMID 32169474)
- Poloxamer inhibits the reaction [[Paraquat co-treated with Maneb] results in increased expression of ICAM1 mRNA] (PMID 32169474)
- [Paraquat co-treated with Maneb] results in increased expression of ICAM2 mRNA (PMID 32169474)
- Poloxamer inhibits the reaction [[Paraquat co-treated with Maneb] results in increased expression of ICAM2 mRNA] (PMID 32169474)
- Levodopa inhibits the reaction [[Maneb co-treated with Paraquat] results in increased expression of IDH3A protein] (PMID 23562983)
- [Maneb co-treated with Paraquat] results in increased expression of IDH3A protein (PMID 23562983)
- tetrakis(N-methyl-4-pyridiniumyl)porphine manganese(III) complex inhibits the reaction [[Maneb co-treated with Paraquat] results in increased expression of IDH3A protein] (PMID 23562983)
- [Maneb co-treated with Paraquat] results in increased expression of IDS mRNA (PMID 36117858)
- [Maneb co-treated with Paraquat] results in increased expression of IER3 mRNA (PMID 36117858)
- [Paraquat co-treated with Maneb] affects the expression of IER5L mRNA (PMID 22563483)
- [Maneb co-treated with Paraquat] results in decreased expression of IFI27L2A mRNA (PMID 36117858)
- [Maneb co-treated with Paraquat] results in decreased expression of IFI47 mRNA (PMID 36117858)
- [Maneb co-treated with Paraquat] results in increased expression of IFNG mRNA (PMID 23963992)
- Melatonin inhibits the reaction [[Maneb co-treated with Paraquat] results in increased expression of IFNG mRNA] (PMID 23963992)
